Pathway figure: CGAS–STING signaling pathway senses cytosolic DNA derived from either viral/bacterial infection or self-DNA
Paper: Cytosolic DNA sensing by cGAS: regulation, function, and human diseases. Le Yu, et al. Signal Transduct Target Ther. 2021;6:170. PMC8085147, F2
Candidate Homo sapiens genes, from OCR of the figure and alias matching: CGAS, IRF3, IL6, TNF
Candidate Mus musculus genes, from OCR of the figure and alias matching: Cgas, Tbk1, Irf3, Il6, Tnf

Caption: DNA is a pathogen-associated molecular pattern when delivered to the host cytoplasm by viral or microbial infection, and a danger-associated molecular pattern when leaked into the cytoplasm from damaged mitochondria or nucleus. cGAS is the cytosolic DNA sensor that recognizes and binds cytosolic DNA in a DNA-sequence-independent manner that subsequently triggers cGAS dimerization and production of a special dinucleotide messenger, 2′3′-cGAMP from ATP and GTP. 2′3′-cGAMP binds STING localized on ER, through trafficking to Golgi to recruit and activate IKK and TBK1. TBK1 phosphorylates STING, which in turn recruits IRF3 for phosphorylation by TBK1. Phosphorylated IRF3 dimerizes and enters the nucleus, where it cooperates with NF-κB signaling to turn on transcription of type I IFNs and other immunomodulatory genes
